Relations of Homo sapiens RPL21P14 in Comparative Toxicogenomics Database, through Pathway Commons

RPL21P14 is affected by chloropicrin [PMID 26352163].